GABARAPL1: innate immunity interactions
Curated in InnateDB. Organism: Homo sapiens.

- NUP62 (P62) physically associates with GABARAPL1 (physical association). coimmunoprecipitation, epithelial cell, uterine cervix, PMID 17580304
- VDR physically associates with GABARAPL1 (physical association). two hybrid, PMID 15604093